Subunit: MIA
Organism: Homo sapiens

Complexes listed under this subunit:
- MIA x2 [PDB; PDB:5ixb, PDB:1i1j]